Fe(II)-[cytochrome] (cpd42193) in ModelSEED biochemistry

Formed in:
- H2O + Niacin + 2 Fe(III)-[cytochrome] <=> 2 H+ + 6-Hydroxynicotinate + 2 Fe(II)-[cytochrome] (rxn49792)
Consumed in:
- 2 H+ + Nitrate + 2 Fe(II)-[cytochrome] <=> H2O + Nitrite + 2 Fe(III)-[cytochrome] (rxn48794)